Organism: Homo sapiens

Regulation collected from pathway and interaction resources:
hsa-miR-125b targets the mRNA of [this gene product] [miRTarBase; PMID 22723551]
Binding partners, no direction known: CTBP1 [Lit-BM-17, SPIKE; PMID 12444977, 16713569]; IKZF1 [BioGRID, HINT, HPRD, Lit-BM-17; PMID 10218586, 10978333, 33961781]; IKZF3 [HINT, HPRD; PMID 10978333, 33961781]; [this gene product] [HINT, HPRD; PMID 10218586, 10978333]; IKZF5 [HINT, HPRD, Lit-BM-17; PMID 10978333, 33961781]

Intercellular roles and location: intracellular

Target: IKZF4
Identifier: Q9H2S9
Protein name: Zinc finger protein Eos